Category: Acrosome outer membrane
Organism: Homo sapiens
Source: UniProt location, location

Members (4):
EQTN, FAM170B, SPACA4, TEKT3